Regulation of endocytosis enabled by pacsin2 Drer
Organism: Danio rerio
Type: Gene Ontology causal activity model

Activities:
1. activity of pacsin2 [PMID 35616009]
   is causally upstream of or within regulation of endocytosis [PMID 35616009]
Other statements:
- molecular_function
- pacsin2
- regulation of endocytosis

Gene products: pacsin2